Distribution, Function, and Evolution of a Gene Essential for Trichothecene Toxin Biosynthesis in Trichoderma
Distribution, Function, and Evolution of a Gene Essential for Trichothecene Toxin Biosynthesis in Trichoderma. Santiago Gutiérrez, et al. Front Microbiol. 2021;12:791641. PMC8675399, F9

Proposed biosynthetic pathway for Trichoderma trichothecenes. Arrows correspond to biosynthetic steps and enzyme activities already described, except for those labeled with question marks, which point out the genes not yet identified or characterized. Chemical structures shaded in yellow correspond to the final trichothecene analogs detected in the Trichoderma species analyzed in the present work and included in . Genes are indicated in bold and black lowercase letters in italics, and enzymes are indicated by bold and blue uppercase letters.
